2,2-dialkylglycine decarboxylase (pyruvate)
Rhea reaction RHEA:16073

Enzyme classification: EC 4.1.1.64, 2,2-dialkylglycine decarboxylase (pyruvate)
Equation: 2,2-dialkylglycine + pyruvate + H(+) = dialkyl ketone + L-alanine + CO2
Left side:
- 2,2-dialkylglycine [2,2-dialkylglycine zwitterion]: CHEBI:57689; formula C2H3NO2R2, charge 0; SMILES [1*]C([2*])([NH3+])C(=O)[O-]
- pyruvate: CHEBI:15361; formula C3H3O3, charge -1; SMILES CC(=O)C(=O)[O-]
- H(+) [hydron]: CHEBI:15378; formula H, charge 1; SMILES [H+]
Right side:
- dialkyl ketone: CHEBI:18044; formula COR2, charge 0; SMILES *C(*)=O
- L-alanine [L-alanine zwitterion]: CHEBI:57972; formula C3H7NO2, charge 0; SMILES C[C@H]([NH3+])C(=O)[O-]
- CO2 [carbon dioxide]: CHEBI:16526; formula CO2, charge 0; SMILES O=C=O
Reaction SMILES (left to right): [1*]C([2*])([NH3+])C(=O)[O-].CC(=O)C(=O)[O-].[H+]>>*C(*)=O.C[C@H]([NH3+])C(=O)[O-].O=C=O
Status: approved, chemically balanced.
Gene Ontology function: GO:0047432 2,2-dialkylglycine decarboxylase (pyruvate) activity
Cross-references: MetaCyc 4.1.1.64-RXN; KEGG R03854

Enzymes curated in Swiss-Prot (1 proteins, 1 organisms):
- Burkholderia cepacia (Pseudomonas cepacia): dgdA, 2,2-dialkylglycine decarboxylase (P16932)

Literature: PMID:7799433, PMID:25500286
